S-adenosyl-L-methionine:xanthohumol 4-O-methyltransferase
KEGG reaction R12264

## Equation
S-Adenosyl-L-methionine + Xanthohumol <=> S-Adenosyl-L-homocysteine + 4-O-Methylxanthohumol

## Compounds
  S-Adenosyl-L-methionine (C00019, C15H22N6O5S)
  S-Adenosyl-L-homocysteine (C00021, C14H20N6O5S)
  Xanthohumol (C16417, C21H22O5)
  4-O-Methylxanthohumol (C22048, C22H24O5)

## Substrate-product pairs
  Xanthohumol / 4-O-Methylxanthohumol (RC00392)

## Pathways
  Flavonoid biosynthesis (map00941)

## Enzymes
  xanthohumol 4-O-methyltransferase (EC 2.1.1.339)

## Orthologs
  xanthohumol 4'-O-methyltransferase (OMT2, K21582)
